Reactions and enzymes of one metabolic pathway
- phospholipase A2 (EC 3.1.1.4) [Homo sapiens ABHD3, PLA2G1B, PLA2G4A, PLA2G4B, PLA2G4C, PLA2G4D, PLA2G4E, PLA2G4F, PLA2G3, PLA2G5, PLA2G2A, PLA2G2D; Mus musculus Abhd3, Pla2g1b, Pla2g4a, Pla2g4b, Pla2g4c, Pla2g4d, Pla2g4e, Pla2g4f, Pla2g3, Pla2g5, Pla2g2a, Pla2g2c; Saccharomyces cerevisiae S288C LPL1; Escherichia coli K-12 pldA; Arabidopsis thaliana PLA2-ALPHA, PLA2-BETA, PLA2-GAMMA, PLA2-DELTA]: Plasmenylcholine + H2O <=> 1-(1-Alkenyl)-sn-glycero-3-phosphocholine + Fatty acid
   note: natural substrates, generic
   ids: KEGG R03107; MetaCyc RXN-17736
- phospholipase A2 (EC 3.1.1.4) [Homo sapiens ABHD3, PLA2G1B, PLA2G4A, PLA2G4B, PLA2G4C, PLA2G4D, PLA2G4E, PLA2G4F, PLA2G3, PLA2G5, PLA2G2A, PLA2G2D; Mus musculus Abhd3, Pla2g1b, Pla2g4a, Pla2g4b, Pla2g4c, Pla2g4d, Pla2g4e, Pla2g4f, Pla2g3, Pla2g5, Pla2g2a, Pla2g2c; Saccharomyces cerevisiae S288C LPL1; Escherichia coli K-12 pldA; Arabidopsis thaliana PLA2-ALPHA, PLA2-BETA, PLA2-GAMMA, PLA2-DELTA]: plasmenylethanolamine + H2O = fatty acid + 1-O-(alk-1-enyl)-sn-glycero-3-phosphoethanolamine + H+
   note: natural substrates
   ids: MetaCyc RXN-17735
- lysoplasmalogenase (EC 3.3.2.2) [Homo sapiens TMEM86A, TMEM86B; Mus musculus Tmem86a, Tmem86b]: 1-(1-alkenyl)-sn-glycero-3-phosphocholine + H2O = sn-glycero-3-phosphocholine + fatty aldehyde
   note: natural substrates, generic
   ids: MetaCyc 3.3.2.2-RXN
- phospholipase C (EC 3.1.4.3) [Homo sapiens SMPD1, PHOSPHO1, SGMS1, SGMS2; Mus musculus Smpd1, Phospho1, Sgms1, Sgms2; Arabidopsis thaliana NPC4, NPC5]: 1-(1-alkenyl)-sn-glycero-3-phosphocholine + H2O = 1-alk-1-enyl-sn-glycerol + phosphocholine + H+
   note: natural substrates, generic
   ids: MetaCyc RXN-17737
- alkylglycerophosphoethanolamine phosphodiesterase (EC 3.1.4.39) [Homo sapiens ENPP2; Mus musculus Enpp2]: 1-(1-alkenyl)-sn-glycero-3-phosphocholine + H2O = 1-O-(alk-1-enyl)-sn-3-phosphoglycerol + choline + H+
   note: natural substrates, generic
   ids: MetaCyc RXN-17741
- lysoplasmalogenase (EC 3.3.2.2) [Homo sapiens TMEM86A, TMEM86B; Mus musculus Tmem86a, Tmem86b]: H2O + 1-O-(alk-1-enyl)-sn-glycero-3-phosphoethanolamine = sn-glycero-3-phosphoethanolamine + fatty aldehyde
   note: natural substrates
   ids: MetaCyc 3.3.2.5-RXN
- phospholipase C (EC 3.1.4.3) [Homo sapiens SMPD1, PHOSPHO1, SGMS1, SGMS2; Mus musculus Smpd1, Phospho1, Sgms1, Sgms2; Arabidopsis thaliana NPC4, NPC5]: 1-O-(alk-1-enyl)-sn-glycero-3-phosphoethanolamine + H2O = 1-alk-1-enyl-sn-glycerol + O-phosphoethanolamine + H+
   note: natural substrates
   ids: MetaCyc RXN-17738
- alkylglycerophosphoethanolamine phosphodiesterase (EC 3.1.4.39) [Homo sapiens ENPP2; Mus musculus Enpp2]: 1-O-(alk-1-enyl)-sn-glycero-3-phosphoethanolamine + H2O = 1-O-(alk-1-enyl)-sn-3-phosphoglycerol + ethanolamine + H+
   note: natural substrates
   ids: MetaCyc RXN-17740
Gene names in square brackets are Swiss-Prot proteins with that EC number.

Pathway: plasmalogen degradation (MetaCyc pathway; reactions matched in BKMS-react)